Caption: Initial concept of the synthetic pathway.
Paper: Synthesis of 2,5-Dialkyl-1,3,4-oxadiazoles Bearing Carboxymethylamino Groups. Marcin Łuczyński, et al. Molecules. 2022 Nov;27(22):7687. PMC9696334, S1
Pathway figure: Synthesis of 2,5-Dialkyl-1,3,4-oxadiazoles Bearing Carboxymethylamino Groups
